OptFlux repository model iJK849: phosphatidylcholine
Organism: an organism that the file does not name
3 reactions.

- ch + ATP C10H12N5O13P3 → ADP C10H12N5O10P2 + chp in the cytosol. CKT1, no gene assigned.
- chp + CTP C9H12N3O14P3 → Diphosphate + cdpch in the cytosol. PCYT, no gene assigned.
- dag12 + cdpch → ppc + CMP C9H12N3O8P in the cytosol. PPCS, no gene assigned.